2-keto-L-gulonate biosynthesis (MetaCyc pathway; reactions matched in BKMS-react)

- D-sorbitol dehydrogenase (acceptor) (EC 1.1.99.21): D-sorbitol + oxidized electron carrier = keto-L-sorbose + reduced two electron carrier
   note: natural substrates, generic
   ids: MetaCyc D-SORBITOL-DEHYDROGENASE-RXN
- L-sorbose 1-dehydrogenase (EC 1.1.99.32): keto-L-sorbose + oxidized electron carrier = L-sorbosone + reduced two electron carrier
   note: natural substrates, generic
   ids: MetaCyc RXN-8782
- no enzyme assigned: L-sorbosone = L-sorbosone 2,6-lactone
   note: natural substrates
   ids: MetaCyc RXN-8779
-  (EC 1.1.1.M58): L-sorbosone 2,6-lactone + H2O + NAD+ = 2-keto-L-gulonate + NADH + H+
   note: natural substrates
   ids: MetaCyc RXN-9069
Gene names in square brackets are Swiss-Prot proteins with that EC number.